Rotavirus vaccine, live, oral, pentavalent
KEGG drug D10211
Also called: Rotateq (TN)

[Efficacy]
Active immunization (rotavirus)

[Diseases]
Prevention of rotavirus gastroenteritis

[Classification]
Anatomical Therapeutic Chemical (ATC) classification > J ANTIINFECTIVES FOR SYSTEMIC USE > J07 VACCINES > J07B VIRAL VACCINES > J07BH Rota virus diarrhea vaccines > J07BH02 Rota virus, pentavalent, live, reassorted
USP drug classification > Immunological Agents > Vaccines > Rotavirus > Rotavirus, Live, Pentavalent Vaccine
Therapeutic category of drugs in Japan > 6  Agents against pathologic organisms and parasites > 63  Biological preparations > 631  Vaccines > 6313  Viral vaccines
New drug approvals in Europe [br08329.html] > European public assessment reports (EPAR) authorised medicine
New drug approvals in Japan [br08318.html] > Drugs with new active ingredients

[Comment]
Serotypes G1, G2, G3, and G4
Therapeutic category: 6313
ATC code: J07BH02
Product: D10211<JP>

[Cross-references]
PubChem: 163312242
» Japanese version   » Back
